(R)-NADPHX(4-) (Homo sapiens): relations recorded in HumanCyc
These relations were computed from reaction records, so a cited paper may support only one of the underlying steps.

(R)-NADPHX(4-) is produced from NADPH(4-); water.